RPL18P4 (Homo sapiens): relations recorded in Comparative Toxicogenomics Database

RPL18P4 is affected by ivermectin [PMID 32959892].